ABR: innate immunity interactions
Curated in InnateDB. Organism: Homo sapiens.

ERBB2IP physically interacts with ABR (physical interaction). peptide array, PMID 15123239; unspecified method, PMID 15123239